sepiapterin
Oryctolagus cuniculus, Comparative Toxicogenomics Database, MeSH C016727

Interactions in context:
- sepiapterin inhibits the reaction [NOS2 protein results in decreased susceptibility to Acetylcholine] (PMID 15933248)
